ZNF419: innate immunity interactions
Curated in InnateDB. Organism: Homo sapiens.

- ZNF419 interacts with TRIM39 (physical association). anti tag coimmunoprecipitation, epithelial cell, embryonic kidney cell line, PMID 26186194